Regulon: TauR regulon
Species: Silicibacter pomeroyi DSS-3
Database: RegPrecise 3
Biological process: Taurine utilization
Effector: Taurine
Regulator family: GntR/MocR
Regulator locus tag: SPO3562
Regulog: TauR - Rhodobacterales
Regulator type: Transcription factor
Size: 6 genes in 2 operons
Method: comparative genomics reconstruction; positions are relative to the first gene's start codon

Regulated operons:
Operon xsc-pta-bisC-hybA-dmsC
  Site: CTGGACCTAT-(13)-CTGGCCCTAA at -106 (score 9.6)
  xsc (SPO3561): Sulfoacetaldehyde acetyltransferase (EC 2.3.3.15)
  pta (SPO3560): Phosphate acetyltransferase (EC 2.3.1.8)
  bisC (SPO3559): molybdopterin oxidoreductase Fe4S4 protein
  hybA (SPO3558): 4Fe-4S ferredoxin, iron-sulfur binding
  dmsC (SPO3557): DMSO reductase anchor subunit (DmsC)
Operon tpa
  Site: TTGGACATAT-(13)-CTGGCCCTAT at -130 (score 8.9)
  tpa (SPO0673): Taurine--pyruvate aminotransferase (EC 2.6.1.77)
